AIL6 regulon
Arabidopsis thaliana, AGRIS AtRegNet

Regulator gene: AT5G10510, AINTEGUMENTA-like 6

Targets (8):
- KNAT7 (AT1G62990), homeobox knotted-like protein: direct, Taylor-Teeples et al. 2014, PMID 25533953
- VND7 (AT1G71930), vascular related NAC-domain protein 7: direct, Taylor-Teeples et al. 2014, PMID 25533953
- MYB83 (AT3G08500), myb domain protein 83: direct, Taylor-Teeples et al. 2014, PMID 25533953
- MYB46 (AT5G12870), myb domain protein 46: direct, Taylor-Teeples et al. 2014, PMID 25533953
- IRX6 (AT5G15630), COBRA-like extracellular glycosyl-phosphatidyl inositol-anchored protein family: direct, Taylor-Teeples et al. 2014, PMID 25533953
- IRX3 (AT5G17420), Cellulose synthase family protein: direct, Taylor-Teeples et al. 2014, PMID 25533953
- CESA4 (AT5G44030), cellulose synthase A4: direct, Taylor-Teeples et al. 2014, PMID 25533953
- REV (AT5G60690), Homeobox-leucine zipper family protein / lipid-binding START domain-containing protein: direct, Taylor-Teeples et al. 2014, PMID 25533953
